HAP1
Type: protein
Organism: Homo sapiens
Identifier: P54257
Protein name: Huntingtin-associated protein 1

Targets:
1. HAP1 up-regulates the activity of AHI1 by binding. PMID 23532844
2. HAP1 up-regulates the activity of KIF5C by binding. PMID 31757889
3. HAP1 up-regulates the activity of NEUROD1 by binding. PMID 12881483